Class: G protein-coupled receptor

Members:
1. GABAB receptor, subunit KCTD8|KCTD12|KCTD12b|KCTD16|GABAB1|GABAB2
2. GABAB1: GABBR1 (gamma-aminobutyric acid type B receptor subunit 1)
3. GABAB2: GABBR2 (gamma-aminobutyric acid type B receptor subunit 2)

Target family: GABAB receptors